One subsystem of Imam2013 - Metabolic network in Rhodobacter sphaeroides (iRsp1140) (BioModels MODEL1304240000), a genome-scale metabolic model of Cereibacter sphaeroides: 1 reaction and 1 gene.

reaction | equation | compartment | EC | gene rule | PMID
putative selenocysteine lyase | Selenocysteine + H + Reducedferredoxin ⇌ Selenide + L-Alanine + Oxidizedferredoxin | cytosol | - | RSP_0431 | -

Subsystem: Selenoamino acid metabolism